vinclozolin (part 1 of 4)
Rattus norvegicus, Comparative Toxicogenomics Database, MeSH C025643

Vinclozolin results in decreased expression of mRNA:
- 6430548M08Rikl, Aamp, Aars1, Abca3, Abca7, Abcc4, Abcf1, Abcg1, Abhd11, Abhd17a, Abi3bp, Abraxas2, Acaa1b, Acaca, Acacb, Acads, Acp6, Actr1b, Acvr1b, Adnp2, Adora1, Adrm1, Afg3l1, Agfg2, Agpat4, Agtr1a, Ahcyl2, Ahr, Aimp2, Aip, Akap13, Akap17a, Akr1c13, Aktip, Alad, Aldh16a1, Aldh1l2, Alg14, Alg3, Alg8, Alpk2, Amigo3, Anapc7, Angptl1, Ankrd12, Ankrd22, Ankrd52, Anks3, Anxa2, Ap1g1, Ap5b1, Aph1b, Aplp1, Apol7bl1, Arf1, Arf3, Arfgap1, Arfgef1, Arhgap27, Arhgef19, Arhgef28, Arpc1b, Arrdc4, Arv1, Asb13, Asb2, Asmtl, Asns, Atad3a, Atf6b, Atg7, Atmin, Atox1, Atp13a1, Atp13a2, Atp1a2, Atp5f1e, Atp5mf, Atp5mg, Atp6ap1l, Atp6v0a1, Atp6v0a2, Atp6v0c, Atp6v1a, Atp6v1b2, Atp6v1e1, Avpi1, B4galt6, B4gat1, Bag3, Bahd1, Bckdha, Bcl6, Bcl7c, Bcr, Bdh1, Bdh2, Becn1, Bloc1s1, Bltp3a, Bmf, Bop1, Brd1, Brd7, Brpf1, C10h1orf35, C15h14orf93, C19h1orf198, C1d, C1h10orf88, C1qa, C1qb, C2cd2l, C3, C7h19orf25, Prmt2ip, Cacna1c, Camkk1, Camta1, Cant1, Cap1, Capg, Capn5, Card19, Cars1, Casp7, Cbx4, Ccdc107, Ccdc125, Ccdc141, Ccdc71, Ccdc80, Ccdc92, Ccl21, Ccm2, Ccn1, Ccn2, Ccn3, Ccndbp1, Ccnj, Ccp110, Cd300lf, Cd48, Cdc42bpg, Cdc42ep4, Cdc42se2, Cdcp1, Cdk18, Cdk6, Cdkn1a (PMID 23034163)
- Xtbd1, Cebpa, Cemip2, Cep170b, Cerk, Ces1d, Ces2a, Cfap141, Cfap410, Cfh, Cfi, Chchd5, Chd8, Chn1, Chrac1, Cib1, Cipc, Cirbp, Ckap4, Cks1b, Clcn4, Clcn5, Cldn16, Clec4a, Clip2, Clpp, Clptm1, Clptm1l, Cltc, Cmtr1, Cnnm2, Cnnm4, Cnot11, Cnot7, Cnot9, Cog1, Cog4, Cog7, Cog8, Coil, Col14a1, Col3a1, Col4a1, Col4a4, Copg1, Cops6, Cops7b, Copz1, Coro1a, Cox6b2, Cox7a2, Cox8a, Cpd, Cpeb4, Cpt1a, Crebl2, Creg1, Crip2, Cry1, Cry2, Cryab, Csk, Csnk1a1, Csnk1d, Csrnp1, Ctps2, Ctsk, Ctu1, Cxadr, Cxadrl1, Cxcl11, Cxxc1, Cyb5r1, Cyp2d4, Dap3, Dapk1, Dapk3, Dbil5, Dcaf10, Dclre1b, Dctpp1, Dcun1d3, Dcun1d4, Ddb1, Ddit4, Ddost, Ddx28, Ddx31, Ddx51, Ddx54, Decr1, Defb27, Dennd6b, Des, Dexi, Dffa, Dgkq, Dhcr24, Dhcr7, Dhrs7, Dhrs7b, Diaph1, Dnajb1, Dnajb11, Dnajb12, Dnajc10, Dnajc16, Dnajc30, Dnlz, Dnm2, Dock7, Dok4, Dolpp1, Dop1b, Dpagt1, Dph1, Dpm1, Dpp9, Dpt, Dpy19l3, Dsg2, Dusp1, Dync1li1, Echs1, Edem2, Edem3, Eef1a2, Eef1g, Eef2, Efr3a, Egln2, Ehd2, Eif1, Eif1ad, Eif2b1, Eif3c, Eif3g, Eif3h, Eif3j, Eif4e2, Eif4ebp2, Eif4g2, Eif4h, Eif6, Elac2, Eloa, Eloc, Emc10, Emc8, Emd (PMID 23034163)
- Enc1, Entpd4, Entpd6, Entrep2, Entrep3, Epha1, Ephx1, Epm2a, Epn3, Ercc1, Erg28, Ergic3, Erich1, Ern1, Errfi1, Esrra, Esyt1, Exoc8, Exosc4, F11r, F2rl1, F8a1, Faap20, Fabp2, Faf2, Fam120a, Fam171a2, Fam20b, Fam234b, Fam241b, Fam43a, Fam98c, Fan1, Farp1, Farsb, Fblim1, Fbln1, Fbxl6, Fbxo28, Fbxo38, Fbxo6, Fdx1, Fermt1, Fgfbp1, Fhl3, Ficd, Fkrp, Flcn, Fn1, Foxo3, Foxp1, Foxp4, Frmd4b, Frmd8, Fxr2, Fzd5, G6pd, Gadd45gip1, Gak, Ganab, Gas2l1, Gas5, Gatad2a, Gcdh, Gchfr, Gcn1, Gcnt1, Gemin8, Get4, Gfpt1, Gfus, Gga3, Ggact, Gjb2, Glb1l2, Gle1, Glmp, Gls2, Gltp, Glyr1, Gna12, Gnl3, Golga3, Golga5, Golgb1, Golph3, Gorasp2, Gpr107, Gpr146, Gpr157, Gpr88, Gprasp1, Gprc5c, Gpx1, Gpx7, Gramd1a, Grpel1, Gsdmd, Gsk3a, Gsta2, Gstt1, Gtf2a1, Gtf2a2, Gtf3c3, Gtf3c4, Gypc, H1f0, H1f5, H2ap, H2az2, H2bc12, H3c15, Hao1, Hars1, Hbs1l, Hdlbp, Heatr1, Heatr5b, Herc2, Hes6, Hexa, Hint1, Hip1r, Hist1h2af, Hk2, Hmbs, Hmga1l1, Hmgcl, Hook2, Hoxb3, Hpgd, Hps1, Hps6, Hs3st1, Hsd17b10, Hsd17b11, Hsdl1, Hspb9, Hycc1, Iars1, Id1, Ier2, Ifi30, Ifi44, Ifitm3, Ifngr1, Ift22, Igf2r, Igg-2a, Ighg1 (PMID 23034163)
- Igsf3, Il1r1, Il6r, Impdh1, Impdh2, Ino80b, Insig1, Ints5, Ip6k2, Ipmk, Iqgap1, Irag1, Irx2, Irx5, Itga3, Itgb3bp, Itgb4, Itgbl1, Itpr3, Jag2, Jmjd8, Jund, Jup, Kat2a, Kctd1, Kctd14, Kctd3, Kdelr2, Kdm1a, Kdm1b, Kdm8, Kiaa1549, Kif1b, Klf13, Klf7, Klhdc3, Klhl29, Klhl32, Klra17, Kng1, Kpna1, Krtcap2, Lama5, Lamb2, Lamc2, Lats1, Lbp, Lcn2, Ldlr, Lenep, Lhfpl6, Lin37, Lingo4, Litaf, Llgl2, Lmna, Lmtk2, Lox, Lpar3, Lpin3, Lrp1, Lrp10, Lrrc10, Lrrc26, Lrrc32, Lrrc41, Lrrc47, Lrrc59, Lrrn2, Lsm7, Lss, Ltbp3, Ltbp4, Ltn1, Ltv1, Lxn, Lyc2, Lztr1, M6pr, Mad2l2, Madd, Maea, Mageh1, Magi1, Mal, Manba, Manbal, Map1b, Map1lc3a, Map3k3, Map4k4, Mapk13, Mapk1ip1l, Marchf2, Marchf8, Mark2, Mast4, Mau2, Mbd1, Mbd3, Mblac1, Mblac2, Mcm2, Mcoln1, Mcrs1, Med13l, Med16, Med25, Mettl23, Mettl27, Mfap3l, Mfsd11, Slc33a2, Slc60a1, Mgat4a, Mgat4b, Mgat5, Mgrn1, Minpp1, Mir143, Mir145, Mir186, Mir22, Mir671, Mir99a, Mirlet7a-2, Mknk1, Mknk2, Mlec, Mlph, Mmp2, Mnt, Mocos, Mocs3, Mon2, Mpg, Mpp2, Mpst, Mri1, Mrm1, Mrpl12, Mrpl20, Mrpl22, Mrpl23, Mrpl34, Mrpl38, Mrpl54, Mrpl9, Mrps14, Mrps17 (PMID 23034163)
- Mrps18c, Mrps27, Mrto4, Msh6, Mtm1, Mvd, Myg1, Myh14, Myo1d, Myo5b, N4bp1, Naa20, Naaa, Nabp1, Nacc2, Naga, Naglu, Nags, Nalf2, Napa, Nars1, Nat10, Nbas, Nbeal2, Nbl1, Ncln, Ndrg1, Ndrg3, Ndst1, Ndufa1, Ndufa11, Ndufa2, Ndufa8, Ndufb4, Ndufb8, Ndufs8, Necap2, Nectin1, Nectin2, Nek6, Nenf, Neu1, Neu3, Neurl2, Nfe2l1, Nfil3, Nfix, Nhsl3, Niban1, Ninj1, Nipal2, Nkd1, Nkiras2, Nme1, Nme2, Nme3, Nme6, Nmt1, Nmur2, Noc4l, Nolc1, Nomo1, Npas2, Npc1, Nprl3, Nqo1, Nrcam, Nsf, Ntmt1, Nubp1, Nudt14, Nudt3, Nup37, Oaf, Ociad1, Ogfod3, Ogfr, Omp, Optn, Or2ak5, Or2h1, Or5t9b, Or6c1, Orm1, Oscp1, Otub1, P4ha2, Pabpc4, Pacsin2, Palm2akap2, Pam16, Paqr7, Park7, Parp1, Parp14, Parp3, Patj, Pcbd1, Pcgf5, Pcif1, Pcyox1l, Pcyt2, Pdcd6ip, Pde3a, Pde4dip, Pdhb, Pdlim1, Pdlim5, Pdxk, Pea15, Peli2, Per1, Per2, Pet100, Pet117, Pex26, Pex3, Pfdn5, Pfn1, Pfn2, Pfn3, Pgap2, Pgpep1, Phb1, Phb1-ps1, Phf1, Phospho2, Pi4k2a, Pigb, Pigl, Pigo, Pigs, Pik3r1, Pik3r2, Pitpna, Pitpnm2, Pkp2, Plbd2, Plch1, Pld3, Plec, Plekha7, Plekhm2, Plekhm3, Plekho1, Plekho2, Plk2, Plp2, Plpp7, Plxnb1 (PMID 23034163)
- Pmpca, Pnkd, Pnkp, Pnpla6, Polr1c, Polr2d, Polr2i, Polr2j, Polr3e, Pomgnt2, Pop4, Pop5, Pop7, Popdc2, Por, Porcn, Ppargc1b, Ppic, Ppox, Ppp1r13l, Ppp2r2a, Pprc1, Prdx2, Preb, Prelid1, Prkaa2, Prkcd, Prkcsh, Prkx, Prpf3, Prrc2a, Psen1, Pskh1, Psmb5, Psmc4, Psmd2, Psmd5, Psme2, Pspc1, Ptar1, Ptgis, Ptk2b, Ptms, Ptov1, Ptpn1, Ptpn23, Ptprf, Ptprk, Ptprv, Puf60, Pycr2, Pygo2, Qpctl, Qsox2, R3hdm1, R3hdm4, Rab11fip1, Rab21, Rab32, Rab3a, Rab3gap2, Rab43, Rab5if, Rabep2, Rabggta, Rabl6, Rae1, Rai14, Rapgef4, Rasal2, Rassf3, Rbm47, Rcan3, Rce1, RGD1309362, Rgs18, Rhbdd2, Rhno1, Rhoc, Rhpn2, Rmdn1, Rnasek, Rnaset2, Rnd2, Rnf10, Rnf144b, Rnf26, Rnf40, Rnh1, Ropn1, Rpf2, Rpgr, Rpl10, Rpl13, Rpl13a, Rpl15, Rpl18, Rpl22, Rpl30, Rpl31, Rpl35a, Rpl36, Rpl39, Rpl41, Rpn2, Rpp25l, Rps10, Rps12, Rps15, Rps15a, Rps17, Rps18, Rps20, Rps21, Rps24, Rps27, Rps27a, Rps28, Rps3, Rps7, Rpusd4, Rragd, Rras, Rras2, Rrm2b, RT1-Bb, RT1-DMa, RT1-S3, Rtn3, Rtn4ip1, Runx1, S100a6, S100b, Safb, Sall1, Sars1, Sart3, Scamp1, Scamp4, Scamp5, Scand1, Scap, Scin, Scn1a, Scnn1g, Scrib, Scyl3, Sde2, Sdf2l1, Sdhaf1 (PMID 23034163)
- Sec23b, Sec23ip, Sec24a, Sec61g, Sec63, Sectm1b, Selenom, Sem1, Sema4a, Sema4c, Sema4d, Senp2, Serpine1, Sf3a2, Sf3b4, Sf3b5, Sfi1, Sfrp4, Sgtb, Sh3bgrl, Sh3bp2, Sh3gl3, Sharpin, Shb, Shmt2, Shpk, Sim1, Slamf7, Slc15a4, Slc16a10, Slc16a2, Slc1a4, Slc20a2, Slc22a1, Slc25a10, Slc25a29, Slc25a32, Slc25a33, Slc25a44, Slc25a45, Slc26a6, Slc27a1, Slc29a3, Slc2a1, Slc30a2, Slc35d1, Slc35e1, Slc36a1, Slc37a1, Slc39a11, Slc3a2, Slc44a1, Slc44a2, Slc46a3, Slc4a2, Slc66a2, Slc6a6, Slc7a1, Slc9a8, Slx9, Smad1, Smarcal1, Smim1, Smim12, Smim20, Smim26, Smim3, Smpx, Smyd3, Snapc2, Snd1, Snn, Snrpd2, Snrpg, Sntb2, Snx8, Soat1, Sod3, Sorl1, Sp6, Spata13, Spdef, Sphk2, Spink8, Spire1, Sppl2b, Spred2, Spring1, Spryd4, Spsb1, Spsb3, Src, Srd5a1, Srebf2, Srf, Srp54a, Srp72, Srp9, Srpra, Ssr1, St3gal4, Stab1, Stambp, Stap2, Stard4, Stat2, Stbd1, Stk11ip, Strap, Stt3a, Sun1, Surf4, Surf6, Susd2, Syn1, Synj2, Sys1, Sytl2, Syvn1, Taar7g, Taf11, Taf13, Taf6, Taf8, Tango2, Tapbp, Tars2, Tax1bp1, Tax1bp3, Tbc1d10b, Tbc1d16, Tbc1d22b, Tbc1d7, Tbc1d8, Tbc1d9, Tbccd1, Tbcd, Tbl3, Tbrg1, Tbrg4, Tc2n, Tcf7l1, Tcta, Tecpr2, Tecr, Ten1, Tent4a, Tent5a, Terc, Tex264 (PMID 23034163)
- Tf, Tfap2c, Tfe3, Tfip11, Tgfb1i1, Tgfbr3, Thap7, Them6, Thg1l, Thra, Thtpa, Thyn1, Timm10b, Timm13, Timm8a1, Tinagl1, Tk2, Tlcd4, Tm9sf2, Tm9sf4, Tmbim6, Tmem100, Tmem129, Tmem134, Tmem147, Tmem160, Tmem176a, Tmem177, Tmem192, Tmem201, Tmem208, Tmem223, Tmem229b, Slc35d4, Tmem248, Tmem254, Tmem38b, Tmem63a, Tmem80, Tmem82, Tmem88, Tmem9, Tmem97, Tmsb15b2, Tmtc4, Tnfrsf12a, Tnfrsf1a, Tnfrsf21, Tnk1, Tnk2, Tnni3k, Tnpo2, Tns1, Tom1, Tomm40l, Tor1a, Tp53bp2, Tp53inp1, Tpbg, Tpm2, Tppp2, Traf3ip3, Trak2, Trappc10, Trappc14, Trappc6a, Trib2, Tril, Trim25, Trim32, Trim39, Trmt2a, Trpc4ap, Trpm4, Trpt1, Trub1, Tsku, Tspan4, Tspan8, Tssc4, Tst, Ttc17, Ttc21b, Ttll12, Ttpal, Tuba1c, Tubb5, Txndc11, Tyw1, Uba1, Uba5, Uba52, Ubald1, Ubc, Ube2o, Ube4b, Ubfd1, Ubiad1, Ubp1, Ubqln1, Ubr2, Ubxn11, Ubxn2b, Uck2, Ucp2, Ucp3, Ufl1, Uggt1, Uhmk1, Ulk1, Ulk3, Unc93b1, Upf1, Upp2, Uqcc2, Uqcr10, Urgcp, Use1, Uso1, Usp10, Usp19, Usp30, Usp31, Usp4, Usp48, Vamp8, Vat1, Vcp, Vegfd, Vim, Virma, Vom1r56, Vom1r74, Vps11, Vps33b, Vps37c, Vps39, Vps53, Vps72, Wars1, Washc4, Wbp4, Wdr11, Wdr18, Wdr24, Wdr33, Wdr5, Wfs1, Wipi2, Wwc1 (PMID 23034163)
- Wwc2, Yars1, Yif1a, Yif1b, Ywhah, Zbed4, Zbtb22, Zbtb24, Zbtb4, Zc2hc1c, Zc3h7b, Zcchc9, Zdhhc24, Zdhhc6, Zdhhc9, Zfhx2, Zfhx3, Zfp212, Zfp280b, Zfp3, Zfp300, Zfp354a, Zfp395, Zfp46, Zfp462, Zfp523, Zfp870, Zfp9, Zfyve9, Zgpat, Zmat3, Zmynd8, Zfp598, Zfp746, Zpbp2, Zswim3, Zswim4, Zswim5, Zyx (PMID 23034163)
- Abhd10, Actl9b, Actn2, Ankrd10, Apaf1, Aqp2, Aqp6, Arl5b, Asphd1, Banp, Batf2, C13h1orf105, Cadm1, Catsperg, Ccdc162, Ccn5, Cenps, Cep135, Cgn, Clcn1, Cpne3, Cst13, Ctnnal1, Ackr3, Cyp20a1, Cyp2c22, Ddit3, Defb33, Dhh, Dnah11, Dnah9, Eno3, Etv3l, Fam227a, Fra10ac1, Gal3st2, Gcg, Gch1, Helz2, Hipk1, Hoxd12, Ifna4, Igh-6, Itgb1bp2, Jmjd7, Kcnj10, Kcnk18, Klk1, Klk5l1, Klra22, Krt15, Krt83, Krt88, Krtap10-10l1, Krtap2-4, Krtap31-1, Krtap3-2, Krtap3-3, Krtap4-3, Lcn12, Lrp1b, Ltb4r, Ly6g6c, Magea10, Mcpt1l3, Mcpt1l4, Meig1, Mir135a2, Mir17, Mir19a, Mir20a, Mir214, Mir215, Mir218-1, Mir296, Mir330, Mir341, Mir346, Mir98, Mirlet7b, Mlc1, Mlst8, Mob3b, Mospd2, Mxra8, Myog, Nkap, Nxpe5, Obox2, Olr1093, Olr1143, Olr1471, Olr1481, Olr1585, Or10ag54, Or10ak14, Or10ak7, Or10ak7b, Or10ak7e, Or10ak7f, Or10al4c, Or10al5b, Or10d5, Or10j5, Or11g27, Or12k8, Or13c7c, Or13p9, Or14a260, Or1b1, Or1f21, Or1f21b, Or1j13c, Or1j16b, Or1p1e, Or2ak4c, Or2ak5d, Or2r3b, Or2t45, Or2t47, Or2v2, Or2y16, Or2y1g, Or3a4, Or4a66c, Or4a71, Or4c31c, Or4c31e, Or4c52, Or4d10c, Or4f61b, Or4k45, Or4k77, Or4l1, Or4m1, Or4n4, Or4x11, Or4x11c, Or51a25, Or51ag1, Or51f5, Or51q1, Or51r1, Or51v14, Or51v8b, Or52ab2b, Or52e15b, Or52e51, Or52n2e, Or52n2f (PMID 23869203)
- Or56a3b, Or5ac23b, Or5al5b, Or5c1, Or5l14b, Or5p60b, Or5w12, Or6c201, Or6c203, Or6c203c, Or6c214, Or6c215, Or6c75, Or6d13c, Or6y1, Or7d9, Or7e166, Or7g23c, Or7g89, Or8b101b, Or8c11, Or8d6, Or8g20b, Or8s16, Or8w1b, Or9k2b, Osr1, Pcdh15, Pcdh7, Piezo1, Polq, Polr1h, Ppp1r14d, Pradc1, Prb3, Prrg4, Prrt2, Ptbp2, Pthlh, Pyy, Rab3il1, Rad52, Rbm41, Retn, RGD1560203, Rnf151, Rprd1b, Ryr3, Samd5, Slc16a14, Slc25a26, Slc35a2, Slc6a2, Slpi-ps2, Smok, Smokl2, Smpdl3b, Snai3, Spaca9, Spetex2d, Sprr1a, Sstr5, St13, Taar7e, Tas2r114, Tas2r126, Tcaim, Tmco6, Tmed5, Tmem135, Tmem161a, Tmem231, Tmem67, Tmprss4, Tnfsf14, Trank1, Trim24, Vcsa2, Vom1r106, Vom1r29, Vom1r59, Vom1r63, Vom1r86, Vom1r87, Vom2r3, Vom2r59, Vpreb1b, Zc3h13, Zranb2 (PMID 23869203)
- Actr10, Adad2, Adam12, Ak7, Angel2, Ap3m2, Ap4b1, Arl3, Asf1b, Atp5me, Atp5po, Atp6v1g1, Atp8b3, B9d1, Bbs2, Bbs9, Bcl7a, Bin3, Brms1, Bspry, Calm3, Cbr4, Cby1, Ccdc42, Ccne1, Ccny, Cct7, Cdc25c, Cdc42ep3, Cdca3, Cds1, Cenpn, Cfap251, Chfr, Cnot3, Coa3, Cox5b, Cpt2, Creld2, Cstpp1, Ctc1, Diablo, Dip2c, Dlat, Dnah2, Dnttip1, Dph3, Drc3, Drg1, Dynlt1, E2f5, Efcab10, Ei24, Eif2b2, Eif5a, Elmod3, Elp2, Emg1, Exosc5, Faah, Galnt17, Gbf1, Gpat2, Gtpbp1, Gtsf1, Hadhb, Hagh, Hdgfl1, Helq, Hist1h2bo, Hydin, Ift122, Ift57, Igf1r, Ikzf5l1, Il4i1, Insl6, Kif27, Ldhal6b, Lhpp, Lins1, Lrrc56, Lsm14b, Malsu1, Mapk7, Mapk8ip2, Mdc1, Med11, Mpc2, Mrpl41, Naa38, Ncaph, Ndufa12, Ndufb5, Ndufb9, Ndufs5, Ndufs6, Nol10, Nup205, Odf4, Otud1, Pdcd2l, Pdcd5, Pdia6, Pgp, Phax, Pik3r3, Pla2g6, Plekha8, Pnpla2, Poc1a, Pofut1, Pole3, Pomt1, Ppih, Ppp1r11, Pramef8, Prdx5, Prpf8, Psmb4, Psmb6, Psmd12, Psmd6, Pwwp3a, Rad54b, Rad54l, Rad9b, Radil, Ranbp1, Rasl2-9, Rbm17, Recql, Rfc3, Rnaseh2c, Rnf146, Rogdi, Rpain, Rpl27, Rps4x-ps13, Rpusd2, Rtcb, Sav1, Sec61a2, Sigmar1, Sipa1l1, Slc26a5, Slc38a7, Sprtn, Ssna1, Stk36 (PMID 23555832)
- Syce2, Tacc3, Taf5l1, Tbc1d1, Tbp, Tcea2, Tcfl5, Thnsl1, Thoc7, Timm50, Tmem107, Tmem181, Tmem30c, Tomm7, Trappc4, Trim52, Trir, Ttll13, Tubg1, Uqcrq, Urb2, Vps45, Wdr31, Wdr35, Wdr53, Xpot, Ybx2, Zfp217, Zmat2, Znhit1, Znhit2 (PMID 23555832)
- Ago2, Agpat1, Akap1, Angptl2, Ankle2, Ankrd13c, Ap3d1, Pds5b, Arhgef11, Arid4a, Ash1l, Atf7ip, Atp8b2, Bag6, Cad, Cbx1, Ccar1, Cdc42bpb, Cdca4, Celf2, Chd1, Chd2, Chd4, Chd7, Dag1, Dcaf15, Dnmt1, Dnmt3a, Dyrk3, Ecpas, Efnb1, Ehmt1, Eif3a, Eif4g1, Elavl2, Epc2, Ewsr1, Fam193a, Fbxo46, Fzr1, Gaa, Gadd45a, Grk6, Gtf2h1, Hdac1, Hdac4, Hk1, Ier5l, Igfbp5, Igf2bp1, Itgb3, Kdm5a, Kdm6b, Ipo5, Lpgat1, Mapk8ip1, Mapk8ip3, Msn, Mta1, Myh9, Nr5a1, Oga, Osbpl1a, Otud4, Pcgf6, Peg3, Phf14, Ppfia1, Ppp4r1, Prdx3, Ralgapa1, Rasd2, Rbbp6, Rbx1, Rcor1, Rdx, Reep6, Rere, Rnf41, Rps6ka5, Sbf1, Shprh, Smarca4, Smarca5, Sox2, Sptbn1, Srrm1, Stat1, Tbl1x, Tcf12, Tcf3, Tiam1, Tmem259, Tns3, Togaram1, Tpmt, Trdmt1, Ube2g2, Unc5b, Usp11, Wif1, Zfp260, Zkscan1, Zkscan3 (PMID 18042343)
- Agtr2, Akap12, Amz2, Angel1, Apba3, Apc2, Arhgap22, Arhgef17, Blvrb, Bst2, C10h5orf15, Caprin1, Ccdc127, Cct6a, Cdo1, Chgb, Colec12, Cwc25, Dhx36, Dhx40, Dnm1l, Dusp6, Eid2, Eif1a, Eif2s3, Emilin1, Ephx2, Eprs1, Fbxo30, Fgfrl1, Flrt3, Ghr, Gpbp1, Gucy1a1, Hspa12b, Hspa4, Ikzf5, Ino80e, Kif11, Klhl42, Klhl7, Man1a2, Mfhas1, Mllt3, Mmrn1, Mocs2, Morc3, Nanp, Nedd4, Nefl, Nek7, Nemf, Nmi, Npat, Ogn, Pdia5, Phlda3, Pir, Pnrc2, Ppp1r3c, Prkcz, Prmt2, Prss35, Ptpn12, Ptprd, Pum2, Rab5a, Rasl11b, Resf1, Retreg3, Rhbdd3, Rsrp1, Rt1-ec2, Rtn4, Sardh, Selenop, Sgcb, Smtnl2, Snx16, Spin2a, St7l, Stag2, Taok1, Tfcp2l1, Thy1, Tiparp, Tk1, Tnni2, Tubb6, Vamp2, Vav2, Vcam1, Zfp157, Zfp655, Zmym2, Zswim8 (PMID 20566332)
- Arhgap12, Asb3, Bambi, Ccdc112, Ccdc163, Ccdc34, Ccdc62, Cdk12, Cep112, Cfap47, Col4a3, Cpap, Cpsf6, Cspp1, Ctnna3, Cyrib, Dnajc21, Edrf1, Eny2, Eppin, Ercc6l2, Fbf1, Fchsd2, Fer, Gcfc2, Golga1, Hbb-b1, Hecw1, Hes1, Hmgb1, Hmgb1-ps33, Hnrnpa1, Hnrnpa2b1, Hnrnpa3, Impa2, Kmt5c, Lcat, Macroh2a2, Mdm4, Mir16-2, Mir7-1, Myo19, Nucleolin, Nek2, Npffr1, Npm1, Nrip1, Nsd2, Nsrp1, Pabir2, Piga, Pot1b, Qki, Rab30, Rap1a, Rbm43, Rpl7a, Sarnp, Sclt1, Scrn3, Slc25a40, Snrpf, Spa17, Srsf10, Stim2, Syncrip, Szt2, Tbce, Tia1, Tnrc6b, Tra2a, Ube2n, Unc13b, Vrk2, Wdr90, Wfdc10a, Zfp184, Zfp207, Zfp40 (PMID 22570695)
- Acaa2, Agtr1b, Akr1d1, Apool, Atp11a, Btnl7, C13h1orf115, Ca14, Commd8, Cyp2r1, Defb42, Doc2b, Enpp2, Epha8, Fam50a, Gphb5, Htr5b, Igfbp6, Kcnf1, Lrrn4, Magohb, Mid1, Mitf, Mrgprb4, Nqo2, Nxpe1, Or2d3c, Or4a77b, Or4c12, Or4p20b, Or5al7, Or5h25b, Or8c10, Pafah1b3, Prl8a7, Rassf9, Rbm48, Rpl22l1, Samd12, Serpina3c, Serpinb3, Set, Slamf9, Snrnp27, Sulf1, Trmt10c, Ttc36, Wdpcp (PMID 22615374)
- Ace, Ankrd33b, Arg2, Astl, Bmp15, Cbln1, Col18a1, Cpa1, Cspg4b, Dner, Emb, Epas1, Tent5b, Fbxw12, Gal, Gdf9, Htra3, Il13ra2, Myoc, Nlrp14, Nlrp2, Nlrp5, Nlrp9, Npm2, Oas1h, Ooep, Oosp1, Plxna2, Rab25, S1pr1, Sspn, Tcl1a, Tle6, Umodl1, Zar1, Zp1, Zp2, Zp3, Zp4 (PMID 30207508)
- Asic3, Atp2a2, Calr, Ccnd1, Cdc20, Crhr2, Cxcl10, Cxcl2, Dad1, Dbi, Dnaja1, Gnrh1, Hoxa4, Hoxa5, Hsp90b1, Hspa5, Htt, Hyou1, Klk1b3, Lhx5, Lum, Mbp, Ngf, Nrp2, P4hb, Pbsn, Pdia3, Pdia4, Pgrmc1, Pip, Plat, Prdx1, Slco1a4, Smad2, Tspo, Wee1 (PMID 15686871)
- Cxcr4, Egr1, Fadd, Met (PMID 18220299)
- Cyp11a1, Fas, Hsd3b1, Stra8 (PMID 32827888)
- Fgf10, Il10, Il17b, Il18 (PMID 18629315)
- Cst3, Egf, Tgfa (PMID 23410115)
- Cxcl13, Lep, Pgr (PMID 23160963)
- Ebp, Idi1, Msmo1 (PMID 16498641)
- Gusb, Lhcgr, Sts (PMID 22285353)
- Ar, Esr2 (PMID 17980475)
- Dnmt3l (PMID 20056826)
- Klk4 (PMID 27684650)
- Odc1 (PMID 17420220)
- Scgb2a1 (PMID 15590119)

Vinclozolin results in increased expression of mRNA:
- 4933427D14Rikl, Aak1, Aasdh, Abcc9, Abcg2, Abhd2, Abhd5, Abraxas2, Acbd4, Acd, Acp1, Acsl3, Acsm3, Adam1a, Adam4l1, Adgre1, Adgre4, Adgrl4, Adi1, Afg2a, Agbl3, Agpat1, Ahi1, Akap8l, Akr1c19, Akr1c8, Alas2, Alcam, Aldob, Alox15, Anapc1, Angpt1, Ankrd49, Anxa3, Aopep, Ap1s1, Ap1s3, Ap4e1, Apbb3, Apc, Apoa2, Aqp2, Arel1, Arf2, Arhgap31, Arhgap8, Arid1a, Arl4d, Arsk, Asap1, Asb1, Asmtl, Aspa, Atad2, Atat1, Atf3, Atg2b, Atm, Atp11a, Atp13a3, Atp1b1, Atp5if1, Atrx, Atxn3, Atxn7l1, Avl9, Axl, B3gnt5, B4galt5, Bank1, Banp, Bbs10, Bbs4, Bcas3, Bche, Bcl2l1, Bcl7b, Bclaf1, Bhlhe40, Birc6, Blvrb, Blzf1, Bmp6, Bms1, Bok, Brix1, Brpf3, Bst2, Btaf1, C15h14orf119, C1galt1, C1h9orf85, C1qc, Miso1, C3ar1, C4bpb, Tslig2, Cacna1d, Cacna2d1, Calb1, Calcrl, Camk2g, Camsap2, Ca8, Casp2, Ccdc112, Ccdc124, Ccdc126, Ccdc17, Ccdc62, Ccdc66, Ccdc7b, Ccl5, Ccl6, Ccnl1, Ccnl2, Ccr2, Ccr5, Ccr7, Cct8, Cd163, Cd226, Cd274, Cd300c2, Cd37, Cd38, Cd4, Cd53, Cd5l, Cd68, Cd84, Cd8a, Cdan1, Cdc26, Cdc73, Cdipt, Cdkl3, Cdkl5, Cdo1, Ceacam6, Cep112, Cers2, Cetn3, Cfp, Cgnl1, Chka, Ciao1, Ciao2b, Clasrp, Clcn5 (PMID 23034163)
- Clcnkb, Cldn10, Clec4a, Clec4a1, Clec4a3, Clk4, Clock, Cmbl, Cmpk2, Cmtm2a, Cnot3, Cnot4, Cntnap3, Col4a2, Col6a1, Cox11, Cpa3, Cpox, Cpsf2, Cpsf6, Cpsf7, Crisp2, Crls1, Csf1r, Csf2rb, Cspp1, Csrp2, Cst3, Cth, Ctla2a, Ctss, Cwh43, Cyba, Cybb, Cybrd1, Cygb, Cyp2j4, Cytip, Dapp1, Dbi, Dcn, Ddit3, Ddx17, Ddx18, Ddx21, Ddx39b, Dennd4b, Dhrs1, Dll4, Dmac2, Dmd, Dnase1l3, Dnmt1, Dot1l, Dpf2, Dpy19l4, Drap1, Dtwd1, Dtx4, Dusp18, Eaf1, Egr1, Eid3, Elf1, Elf4, Elk3, Emcn, Emg1, Eml5, Endog, Enpp1, Enpp6, Ensa, Ep400, Epha2, Ercc5, Eri2, Ero1b, Esco1, Exo5, Exosc3, Extl2, F5, Fa2h, Faap100, Fam110c, Fam135a, Fam222b, Fam229b, Fam53c, Fance, Far1, Fastk, Fat4, Fbxl17, Fbxo15, Fbxo32, Fcer1g, Fcgr1a, Fcgr2b, Fgl2, Flna, Flt1, Fnbp4, Foxn3, Fryl, C1h19orf48, Fxr1, Fzd6, G2e3, Gata3, Gatc, Gba2, Gbf1, Gbp2, Gcc1, Myzap, Gdf10, Ghitm, Glmn, Gmeb1, Gmfg, Gng11, Gnl3l, Golm2, Gpam, Gpat3, Gpnmb, Gpr160, Gpr21, Gprasp3, Gria3, Grk4, Gstm1, Qtman, Gtf3c2, Gucy1a1, Guf1, HBA1, Hbb-b1, Hdgfl1, Heg1, Hid1, Hivep2, Hmces, Hmox2, Hnrnpa3, Hnrnph1, Hnrnph3, Hpcal1 (PMID 23034163)
- Hps3, Hsd17b12, Hspa4, Hspa4l, Hspa9, Hspd1, Htr2b, Hycc2, Ica1, Icmt, Id1, Id2, Id3, Idua, Ifi44l, Ifit2, Ift25, Igfbp3, Ihh, Ik, Ikbkg, Ikzf5, Il18bp, Il7r, Ing3, Inhca, Inmt, Ino80d, Ino80e, Inppl1, Insig2, Ints2, Ippk, Irf1, Irf3, Irf7, Irf8, Isg15, Jade2, Jag1, Jmjd1c, Kank3, Kansl1l, Kansl2, Kansl3, Kbtbd8, Kcnj10, Kcnj16, Kdm3a, Kdm4a, Kiaa1958, Kif16b, Kif5b, Kifc3, Kitlg, Klf4, Klf5, Klhl11, Klk1, Klrb1f, Klrc3, Klri1, Klrk1, Kmt5c, Knop1, Kpna4, Krtap10-10l1, Krtap3-2, Lage3, Lama4, Lamb1, Lamtor5, Laptm5, Lbh, Leng8, Leprotl1, Letm2, Lgals3, Lgals8, Lifr, Lig4, Lman1, Lmf2, Lmnb1, Lrat, Lrba, Lrif1, Lrpprc, Lrrc8b, Luc7l1, Luc7l2, Ly6c, Ly6e, Ly86, Lyar, Lyz2, Maco1, Maf, Map3k7cl, Mapk8ip3, Mapkbp1, Mapt, Marf1, Mat2a, Matr3, Mcc, Mcmdc2, Mcpt1, Mdh1, Med23, Med30, Mepce, Mff, Midn, Mif4gd, Mir218-1, Mir339, Mir341, Mir346, Mir598, Mir667, Mir7-1, Mkks, Mmp16, Mnd1, Morc2, Morc3, Mpc2, Mpzl2, Mrpl42, Mrpl49, Ms4a6a, Ms4a6bl1, Msn, Mtf1, Mtrr, Mx2, Myadm, Myh7b, Mynn, Myo9a, Nab2, Nacc1, Napsa, Nasp, Nav3, Nbn, Ncbp1, Ncf4, Ncoa6 (PMID 23034163)
- Nde1, Ndor1, Ndst2, Ndufs1, Nek7, Nfatc3, Ninl, Nip7, Nisch, Nmnat1, Noc3l, Noct, Nol10, Nol6, Nox4, Npl, Npm1, Nptn, Npy, Nr2c1, Nrdc, Nsd2, Nsmce2, Nsrp1, Nudt4, Nudt5, Nufip2, Nup205, Nup93, Nupr2, Nxf1, Nxpe3, Oasl2, Oaz3, Odf1, Odf2, Oga, Ogdhl, Ogt, Ophn1, Orc2, Orc5, Osbpl8, Osgepl1, Osgin1, Osgin2, Osr2, Otulinl, Oxr1, P2ry1, P2ry2, Pank3, Papolg, Pard3b, Parva, Paxbp1, Paxip1, Pbdc1, Pcbp3, Pcca, Pcdh7, Pcmtd2, Pcnx3, Pcp4l1, Pdcd11, Pde2a, Pde3b, Pdgfra, Pdk2, Pdk3, Pdk4, Pdp1, Per3, Phax, Phf20l1, Phf8, Pibf1, Pigm, Pign, Pigw, Pik3r4, Pip4k2a, Pir, Plcd4, Plekha5, Plin3, Pln, Plscr2, Plscr3, Plxdc2, Pnn, Pnpt1, Poli, Polr2h, Polr3b, Ppara, Ppfia1, Ppp1r10, Ppp1r12a, Ppp1r9b, Ppp4r3b, Prkar2b, Prkci, Prkdc, Prm1, Prpf31, Prpf8, Prss12, Psme4, Ptgs1, Pth1r, Ptpn4, Ptprc, Ptpro, Ptprs, Pts, Pus10, Pus3, Pzp2, Qrsl1, Rab11b, Rab23, Rab34, Rab3il1, Rabggtb, Rac2, Rad23a, Ralgapa1, Ralgapa2, Ranbp1, Rapgef3, Rapgef5, Rara, Rarb, Rb1cc1, Rbm25, Rbm26, Rbm39, Rbm42, Rbm8a, Relch, Repin1, Reps1, Retreg1, Rev1, Rfk, Rgl1, Rgs16, Rgs18, Rhob (PMID 23034163)
- Rhog, Rictor, Ripk4, Rnaseh2b, Rnf125, Rnf166, Rnf8, Rngtt, Robo1, Ror1, Rpain, Rpl7a, Rrp7a, Rrp8, Rsrc2, Rsrp1, RT1-T24-4, Rybp, S100a10, Samd9, Samsn1, Sash1, Sat1, Scmh1, Sec14l1, Sec24c, Sema6d, Senp7, Septin7, Serpinh1, Setdb1, Setx, Sf1, Sf3a1, Sf3a3, Sfrp2, Sgk1, Sh3bp5l, Sh3pxd2a, Shroom2, Sigirr, Siglecf, Slc11a1, Slc12a3, Slc15a1, Slc15a3, Slc16a1, Slc16a7, Slc17a3, Slc25a19, Slc25a2, Slc25a35, Slc25a42, Slc26a2, Slc26a4, Slc28a2, Slc29a2, Slc2a4, Slc30a1, Slc30a3, Slc30a6, Slc36a4, Slc38a3, Slc38a4, Slc43a1, Slc43a2, Slc44a2, Slc47a1, Slc4a7, Slc5a3, Slc6a6, Slc7a5, Slc7a6os, Slc8a1, Slfn9, Slfn3, Slx4, Smarca5, Smc1a, Smchd1, Smcp, Smim8, Smok, Snrnp48, Snrnp70, Snw1, Snx14, Sod1, Son, Sorbs2, Sox6, Spats2l, Spetex2a, Spetex2b, Spetex2c, Spetex2d, Spetex2f, Spetex2g, Spg11, Sprtn, Spry2, Sqor, Srsf10, Srsf6, Srsf7, Ssb, St3gal2, St8sia4, Stard13, Steap4, Stk26, Stk36, Stom, Stx2, Suco, Sugct, Supt20h, Sv2a, Syne1, Syt11, Szt2, Taf1d, Taf4b, Taf9, Tagln2, Tasor2, Tbc1d17, Tbc1d32, Tbpl1, Tcaim, Tdrd3, Tef, Tek, Tent5c, Tepsin, Tesk1, Tet2, Tfrc, Tgap1, Thoc1, Alyref, Timm17a, Tinf2, Tle3, Tm4sf1, Tmem109, Tmem140, Tmem185b, Tmem37, Tmem38a (PMID 23034163)
- Tmem39b, Tmem43, Tmem50b, Tmem86b, Tmf1, Tmpo, Tmprss2, Tmtc3, Tmub1, Tmx4, Tnfsf10, Tnp1, Tnpo1, Tnrc6b, Tob2, Tpp1, Trak1, Trappc13, Trib1, Trim14, Trim65, Trip11, Trip4, Trmt10c, Trpm7, Trrap, Tsc22d2, Tspan12, Tspan13, Tspan18, Tspan6, Tspyl4, Ttc14, Ttc17, Ttc38, Ttll12, Ttyh3, Txndc12, Txndc16, Txnip, Uaca, Uap1, Uba6, Ube2l6, Ubr3, Ugp2, Umps, Unc45a, Urb2, Usf3, Usp15, Usp21, Usp33, Usp40, Usp45, Usp46, Utp23, Utp4, Vamp1, Vangl1, Vav3, Vegfa, Vhl, Vps13a, Vps37b, Vsig1, Wbp11, Wdfy3, Wdr91, Wdtc1, Wnk1, Xpo1, Xpo4, Xpo6, Yme1l1, Ythdc2, Zbtb11, Zcchc2, Zcchc7, Zdhhc13, Zdhhc17, Zdhhc21, Zfand5, Zfat, Zfp133, Zfp148, Zfp219, Zfp280d, Zfp317, Zfp35, Zfp354c, Zfp385d, Zfp386, Zfp426, Zfp451, Zfp458, Zfp612, Zfp790, Zfp800, Zfp868, Zfp958, Zfta, Zfyve26, Zmym2, Zmym4, Zmym6, Zfp292, Zfp574, Znrd1as1, Zranb2, Zup1 (PMID 23034163)
- A2m, Aadat, Abcc4, Abhd14b, Abhd17a, Abhd4, Abhd6, Acaa1b, Acox1, Acsl1, Acsl5, Actn4, Acvrl1, Adgre5, Adprm, Agfg2, Agpat2, Ajuba, Akr7a2, Aldh1a1, Aldh3b1, Angptl2, Ankh, Anxa11, Anxa6, Apip, Apln, Apobec3, Aprt, Arpc1b, Arpc3, Atf5, Aurkaip1, Avpi1, Bcat2, Bckdha, Bco2, Bean1, Bhmt, Bop1, Bsdc1, C1qa, C7, Cavin3, Ccdc107, Cdk18, Chp1, Chrnb4, Ciapin1, Cib1, Clic2, Clmp, Cln8, Comtd1, Cotl1, Cox5a, Cpt1a, Cptp, Creg1, Csrp1, Ctsd, Ctsf, Cxcl12, Cyb5b, Cyb5r3, Cyp1b1, Cyp27a1, Cyp2t1, Cyp51, Dbp, Dclk2, Dhcr24, Dhcr7, Dmkn, Dnajc15, Dnlz, Dtx3l, Dusp16, Ebp, Ebpl, Echs1, Eepd1, Egfl7, Ehd2, Epdr1, Erg28, Exosc5, F11r, F2r, Fads1, Fads2, Fads3, Fads6, Farp2, Fastkd5, Fbxo16, Fbxo33, Fcgr2a, Fcgrt, Fdxr, Fhl3, Fkbp1a, Flcn, Fmo1, Frmd8, Fuca2, Fxyd5, Gatd3a, Gcat, Gdpgp1, Gemin4, Ghr, Gm2a, Got1, Got2, Gsta3, Gstt1, Gstt2, Gstt3, Hibadh, Hmgcr, Hpx, Htatip2, Iars1, Idh1, Ifi47, Insig1, Ipo4, Irgm, Isoc1, Ivd, Khdrbs3, Kif1a, Klhdc8a, Lactb, Lgals3bp, Lipe, Litaf, Lpl, Lrp10, Lrp11, Mapk13, Marcksl1, Mboat7, Me1, Mfsd1, Mgst1, Mia2, Miga2, Mmp2 (PMID 22570695)
